Subunit: TNFRSF17
Organism: Homo sapiens

Complexes listed under this subunit:
- TNFRSF17 x2 [PDB; PDB:8hxq, PDB:6j7w, PDB:4zfo, PDB:8hxr]